MNXR116821: RXN-11272.c

Reaction: H(+) + benzoate + benzyl alcohol = benzyl benzoate + H2O
Mass and charge balanced.
Compounds:
- H(+) (MNXM1; mnx:PROTON), H, charge 1, SMILES [H+]
- benzoate (MNXM217; chebi:16150), C7H5O2, charge -1, SMILES O=C([O-])C1=CC=CC=C1
- benzyl alcohol (MNXM562; chebi:17987), C7H8O, charge 0, SMILES OCC1=CC=CC=C1
- benzyl benzoate (MNXM3922; chebi:41237), C14H12O2, charge 0, SMILES O=C(OCC1=CC=CC=C1)C1=CC=CC=C1
- H2O (WATER; mnx:WATER), H2O, charge 0, SMILES [H]O[H]

The same reaction in each source database:
- MetaCyc RXN-11272: benzyl benzoate + H2O => H+ + benzoate + benzyl alcohol
- ModelSEED rxn21595 (RXN-11272.c): H2O + Benzyl benzoate = H+ + Benzoate + Phenylcarbinol
